3-oxo-(8Z,11Z,14Z,17Z)-eicosatetraenoyl-CoA + NADPH + H(+) = (3R)-hydroxy-(8Z,11Z,14Z,17Z)-eicosatetraenoyl-CoA + NADP(+)
Rhea reaction RHEA:39447

Left side:
- 3-oxo-(8Z,11Z,14Z,17Z)-eicosatetraenoyl-CoA [(8Z,11Z,14Z,17Z)-3-oxoicosatetraenoyl-CoA(4−)]: CHEBI:71491; formula C41H60N7O18P3S, charge -4; SMILES CC/C=C\C/C=C\C/C=C\C/C=C\CCCCC(=O)CC(=O)SCCNC(=O)CCNC(=O)[C@H](O)C(C)(C)COP(=O)([O-])OP(=O)([O-])OC[C@H]1O[C@@H](n2cnc3c(N)ncnc32)[C@H](O)[C@@H]1OP(=O)([O-])[O-]
- NADPH [NADPH(4−)]: CHEBI:57783; formula C21H26N7O17P3, charge -4; SMILES NC(=O)C1=CN([C@@H]2O[C@H](COP(=O)([O-])OP(=O)([O-])OC[C@H]3O[C@@H](n4cnc5c(N)ncnc54)[C@H](OP(=O)([O-])[O-])[C@@H]3O)[C@@H](O)[C@H]2O)C=CC1
- H(+) [hydron]: CHEBI:15378; formula H, charge 1; SMILES [H+]
Right side:
- (3R)-hydroxy-(8Z,11Z,14Z,17Z)-eicosatetraenoyl-CoA [(3R,8Z,11Z,14Z,17Z)-3-hydroxyicosatetraenoyl-CoA(4−)]: CHEBI:76457; formula C41H62N7O18P3S, charge -4; SMILES CC/C=C\C/C=C\C/C=C\C/C=C\CCCC[C@@H](O)CC(=O)SCCNC(=O)CCNC(=O)[C@H](O)C(C)(C)COP(=O)([O-])OP(=O)([O-])OC[C@H]1O[C@@H](n2cnc3c(N)ncnc32)[C@H](O)[C@@H]1OP(=O)([O-])[O-]
- NADP(+) [NADP(3−)]: CHEBI:58349; formula C21H25N7O17P3, charge -3; SMILES NC(=O)c1ccc[n+]([C@@H]2O[C@H](COP(=O)([O-])OP(=O)([O-])OC[C@H]3O[C@@H](n4cnc5c(N)ncnc54)[C@H](OP(=O)([O-])[O-])[C@@H]3O)[C@@H](O)[C@H]2O)c1
Reaction SMILES (left to right): CC/C=C\C/C=C\C/C=C\C/C=C\CCCCC(=O)CC(=O)SCCNC(=O)CCNC(=O)[C@H](O)C(C)(C)COP(=O)([O-])OP(=O)([O-])OC[C@H]1O[C@@H](N2C=NC3=C2N=CN=C3N)[C@H](O)[C@@H]1OP(=O)([O-])[O-].NC(=O)C1=CN([C@@H]2O[C@H](COP(=O)([O-])OP(=O)([O-])OC[C@H]3O[C@@H](N4C=NC5=C4N=CN=C5N)[C@H](OP(=O)([O-])[O-])[C@@H]3O)[C@@H](O)[C@H]2O)C=CC1.[H+]>>CC/C=C\C/C=C\C/C=C\C/C=C\CCCC[C@@H](O)CC(=O)SCCNC(=O)CCNC(=O)[C@H](O)C(C)(C)COP(=O)([O-])OP(=O)([O-])OC[C@H]1O[C@@H](N2C=NC3=C2N=CN=C3N)[C@H](O)[C@@H]1OP(=O)([O-])[O-].NC(=O)C1=CC=C[N+]([C@@H]2O[C@H](COP(=O)([O-])OP(=O)([O-])OC[C@H]3O[C@@H](N4C=NC5=C4N=CN=C5N)[C@H](OP(=O)([O-])[O-])[C@@H]3O)[C@@H](O)[C@H]2O)=C1
Status: approved, chemically balanced.
Gene Ontology function: GO:0018454 acetoacetyl-CoA reductase activity
Specific form of: a long-chain (3R)-hydroxyacyl-CoA + NADP(+) = a long-chain 3-oxo-fatty acyl-CoA + NADPH + H(+) (RHEA:87639)

Literature: PMID:12482854
